Compound: Sodium equilin sulfate
KEGG compound C13416

Properties
  Formula: C18H19O5S. Na
  Exact mass: 370.0851
  Mol weight: 370.40

Cross-references
  CAS: 16680-47-0
  PubChem: 586158
  ChEBI: 32143
  J-GLOBAL: J318.292D
